Possible Homo sapiens genes, matched automatically to the figure's text: BMPR2, TNFRSF18, STUB1

Caption: The sRNA GcvB targetome contains amino acid/peptide transporters and amino acid biosynthesis genes. A sponge RNA SroC, originated from one of the targets, base pairs with sRNA GcvB and recruits RNase E. Degradation of GcvB causes derepression of its targetome, including the parental mRNA of SroC (cross talk is indicated by dashed arrows in this figure). In this regulatory circuit, the sponge interacts with multiple mRNAs that are physically unlinked but functionally works in the same pathway. Another example is the chb sponge that degrades ChiX sRNA in a similar RNase E-dependent manner leading to expression of an outer membrane protein ChiP.
Paper: Talk among yourselves: RNA sponges mediate cross talk between functionally related messenger RNAs. Muhammad S Azam, et al. EMBO J. 2015 Jun 3;34(11):1436-1438. PMC4474520, F1
Pathway figure: Talk among yourselves: RNA sponges mediate cross talk between functionally related messenger RNAs
